Small RNAs are involved in the regulation of plant female gametophyte development
Advances in Small RNA Regulation of Female Gametophyte Development in Flowering Plants. Yanfen Liu, et al. Plants (Basel). 2025 May;14(9). PMC12073561, F5

Small RNAs are involved in the regulation of plant female gametophyte development. A: Megasporogenesis. The small RNAs involved in this process are as follows: (1) The target gene ARF17 of miR160 interacted genetically with the SPL/NZZ gene, and they ensured the formation of only one MMC in the ovule subepidermal layer by regulating the expression domain of PIN1. (2) The transcription and production of TAS3 ta-siRNA were promoted by TERMINAL EXON1 (TEX1), etc., TAS3 ta-siRNA targeted inhibition of ARF3 and regulated MMC specialization. (3) AGO family members ARGONAUTE 4/6/8/9 (AGO4/6/8/9) mediated MMC establishment through siRNAs pathway. (4) siRNAs regulated MMC specialization by moving between cells through RDR6 and SGS3. (5) DMT103 encoded methyltransferase, which was involved in RNA-mediated DNA methylation and MMC formation together with siRNAs and other proteins. (6) MEL1 bound to siRNAs to regulate the entry of MMC into meiosis. (7) ARGONAUTE 104 (AGO104) participated in the meiosis process of MMC through a certain siRNA-mediated gene regulatory network. (8) As the downstream effector molecule of SWR1-ERECTA-SDG2 signaling module, BZR1 transcription factor directly activated the expression of HYL1, SE and DCL1 genes in the miRNA processing complex, and synergistically regulated the process of Arabidopsis megasporogenesis. (9) The AGO9-miR822 signaling pathway regulated unicellular development by limiting the survival of meiosis-derived cells to a single megaspore. B: Megagametogenesis. The small RNAs involved in this process are as follows: (10) SWR1 and ERECTA signaling pathways promoted the expression of AGO10 at the chalazal, localized and limited miR398 to the chalazal region and could not be transferred to the female gametophyte, ensuring that the target gene AGAMOUS-LIKE 51/52/78 (AGL51/52/78) of miR398 were normally expressed in the embryo sac. (11) miR165/166 affected the integument development of Arabidopsis ovules by regulating the expression of PHABULOSA (PHB) gene. (12) miR167 negatively regulated the target genes of AUXIN RESPONSE FACTOR 6/8 (ARF6/8), the construction of mARF6 transgenic plants and mir167 mutants would hinder the development of inner and outer integument, resulting in the exposure of embryo sac and affecting the fertility of female gametes. (13) miR156 targeted the mRNA expressed by SQUAMOSA PROMOTER BINDING PROTEIN-LIKE 8 (SPL8) gene and regulated the development of male and female gametophytes in Arabidopsis thaliana. (14) The insertion mutation of ago5-4 produced a semi-dominant ARGONAUTE 5 (AGO5) gene, which inhibited the initiation of female gametophyte development, caused the FM to stagnate at FG1 stage and could not undergo mitosis, and the female gametophyte could not form normally. AC: Archesporial cell; MMC: Megaspore mother cell; FM: Functional megaspore; FG: Female gametophyte; ii: inner integument; oi: outer integument; ec: egg cell; sc: synergid cell; cc: central cell: ac: antipodal cell; “?”: There is no specific discovery of what kind of small RNA

Automatic matches of the figure's words to Homo sapiens gene names (unchecked): PIN1, ARF3, AGO4, ARF6
